Reaction: UDP + H(+) + mogroside IE = UDP-alpha-D-glucose + mogrol
Mass and charge balanced.
Compounds:
- UDP (MNXM1102128; chebi:58223), C9H11N2O12P2, charge -3, SMILES O=C1C=CN([C@@H]2O[C@H](COP(=O)([O-])OP(=O)([O-])[O-])[C@@H](O)[C@H]2O)C(=O)N1
- H(+) (MNXM1; mnx:PROTON), H, charge 1, SMILES [H+]
- mogroside IE (MNXM745669; chebi:138975), C36H62O9, charge 0, SMILES C[C@H](CC[C@@H](O)C(C)(C)O)[C@H]1CC[C@@]2(C)[C@@H]3CC=C4[C@@H](CC[C@H](O[C@@H]5O[C@H](CO)[C@@H](O)[C@H](O)[C@H]5O)C4(C)C)[C@]3(C)[C@H](O)C[C@]12C
- UDP-alpha-D-glucose (MNXM1364019; chebi:58885), C15H22N2O17P2, charge -2, SMILES O=C1C=CN([C@@H]2O[C@H](COP(=O)([O-])OP(=O)([O-])O[C@H]3O[C@H](CO)[C@@H](O)[C@H](O)[C@H]3O)[C@@H](O)[C@H]2O)C(=O)N1
- mogrol (MNXM745668; chebi:138974), C30H52O4, charge 0, SMILES C[C@H](CC[C@@H](O)C(C)(C)O)[C@H]1CC[C@@]2(C)[C@@H]3CC=C4[C@@H](CC[C@H](O)C4(C)C)[C@]3(C)[C@H](O)C[C@]12C

The same reaction in each source database:
- KEGG: UDP-glucose + Mogrol <=> Mogroside IE + UDP
- MetaCyc: UDP-alpha-D-glucose + mogrol => mogroside IE + UDP + H+
- Rhea: mogrol + UDP-alpha-D-glucose = mogroside IE + UDP + H(+)
- ModelSEED: UDP-glucose + (23R)-cucurbit-5-ene-3beta,11alpha,23,25-tetraol = UDP + mogroside IE

Names: UDP-alpha-D-glucose:mogrol 3-O-glucosyltransferase; mogroside IE synthase
EC numbers: 2.4.1.350 (mogroside IE synthase)
Source identifiers: KEGG R11939, MetaCyc RXN-18997, Rhea 52044, ModelSEED rxn46264
MetaNetX MNXR163550
